Nisterime acetate (USAN)
KEGG drug D05174

Properties:
- Formula: C27H35ClN2O5
- Exact mass: 502.2235
- Mol weight: 503.03

Efficacy:
- Anabolic, Androgen receptor agonist

Targets:
- NR3C4 (AR)

Class:
- Hormonal agent
- DG01590  Androgen receptor agonist

Classification:
- Drug groups > Hormonal agent > DG01590  Androgen receptor agonist
- Target-based classification of drugs > Nuclear receptors > Estrogen like receptors > 3-Ketosteroid receptor > NR3C4 (AR)

Cross-references:
- CAS: 51354-31-5
- PubChem: 47206898
- ChEBI: 177572
- LigandBox: D05174
- J-GLOBAL: J11.654H
